beta-D-GlcA-(1->4)-beta-D-Glc-DolP (cpd31721) in ModelSEED biochemistry

formula C67H111O15P, charge -2, mass 1187.579; SMILES C/C(=C/CC/C(C)=C\CC/C(C)=C\CC/C(C)=C\CCC(C)CCOP(=O)([O-])O[C@H]1O[C@H](CO)[C@@H](O[C@@H]2O[C@H](C(=O)[O-])[C@@H](O)[C@H](O)[C@H]2O)[C@H](O)[C@H]1O)CC/C=C(/C)CC/C=C(/C)CC/C=C(/C)CC/C=C(\C)CC/C=C(\C)CCCC(C)C; InChIKey VLMMSEFJPXMEJS-LTWRTUFVSA-L

Synonyms: beta-D-GlcA-(1->4)-alpha-D-Glc-DolP; beta-D-glucuronosyl-(1->4)-alpha-D-glucosyl-(C55 omega-saturated dolichyl phosphate); beta-D-glucuronosyl-(1->4)-beta-D-glucosyl-(C55 omega-saturated dolichyl phosphate)

MetaCyc CPD-17892

Formed in:
- UDPglucuronate + beta-D-glucosyl-(C55 omega-saturated dolichyl phosphate) <=> UDP + H+ + beta-D-GlcA-(1->4)-beta-D-Glc-DolP (rxn41083, EC 2.4.1.356)
Consumed in:
- UDPglucuronate + beta-D-GlcA-(1->4)-beta-D-Glc-DolP <=> UDP + H+ + beta-D-GlcA-(1->4)-beta-D-GlcA-(1->4)-beta-D-Glc-DolP (rxn41290)